Pathway: polypeptide chain elongation
Organism: Clostridium perfringens (strain SM101 / Type A)

Class: Protein biosynthesis

Member: Elongation factor P, gene efp (CPR_1803), UniProt Q0SRY9
  Location: Cytoplasm
  Function: Involved in peptide bond synthesis. Stimulates efficient translation and peptide-bond synthesis on native or reconstituted 70S ribosomes in vitro. Probably functions indirectly by altering the affinity of the ribosome for aminoacyl-tRNA, thus increasing their reactivity as acceptors for peptidyl transferase.
  Evidence for the pathway: by sequence model
